Caption: Schematic representation of the molecular mechanism in the suppression of ovarian cancer malignancy by lidocaine. Ovarian cancer cells expressing high NaV1.5 level present strong capacity of intraperitoneally implanted metastasis. Lidocaine binding with NaV1.5 blocks the activation of FAK/Paxillin signaling pathway, inhibits the proliferation and metastasis, and decreases cisplatin resistance of ovarian cancer cells. The voltage‐gated sodium channels (VGSCs) blocker, tetrodotoxin (TTX), or FAK inhibitor (FAKi) reduces ovarian cancer malignancy by inactivating FAK/Paxillin signaling pathway
Paper: Lidocaine inhibits the metastatic potential of ovarian cancer by blocking NaV1.5‐mediated EMT and FAK/Paxillin signaling pathway. Chang Liu, et al. Cancer Med. 2021 Jan;10(1):337-349. PMC7826465, F7
Pathway figure: Molecular mechanism in the suppression of ovarian cancer malignancy by lidocaine
